One subsystem of iAM_Pf480, a genome-scale metabolic model of Plasmodium falciparum 3D7: 2 reactions and 1 gene.
The model file names no subsystems; reactions are grouped by the subsystem or pathway that their identifiers have in BiGG, VMH, KEGG or MetaCyc, so a group may be only a fragment of its pathway.

1. Acetyl-CoA synthetase, EC 6.2.1.1
   Acetate + ATP + CoA <-> Acetyl-CoA + AMP + Diphosphate  (cytosol)
   Genes: ACAS [PF3D7_0627800]

2. Methyglyoxylate synthase 2 (from g3p)
   Glyceraldehyde 3-phosphate -> Methylglyoxal + Phosphate  (cytosol)

Subsystem: Pyruvate metabolism